PMU1 (SGD:S000001611)
Organism: Saccharomyces cerevisiae S288C
Type: Gene Ontology causal activity model

Annotated activities:
- PMU1 has no recorded biological process [no data found: GO_REF:0000015]
- PMU1 has no recorded molecular function [no data found: GO_REF:0000015]
Other statements:
- PMU1 (located in cytoplasm) [high throughput direct assay: PMID 14562095]
- PMU1 (located in nucleus) [high throughput direct assay: PMID 14562095]